Curated chemical-gene interactions, Comparative Toxicogenomics Database
Organism: Cricetulus griseus

The compound results in increased activity of protein:
- AHR (PMID 18835349)

Compound: 3,4,5,3',4'-pentachlorobiphenyl (MeSH C023035)
